A KEGG ortholog group

[Pathways]
Lipopolysaccharide biosynthesis (map00540)

[Functional classification]
KEGG Orthology (KO) > Brite Hierarchies > Protein families: metabolism > Lipopolysaccharide biosynthesis proteins
Lipopolysaccharide biosynthesis proteins > Core region

The ortholog described above: heptose-I-phosphate ethanolaminephosphotransferase
KEGG ortholog K19353
Symbol: eptC
EC: 2.7.8.-

[Genes in model organisms]
Escherichia coli K-12 MG1655: eptC
Pseudomonas aeruginosa PAO1: PA4517

[Cross-references]
COG: COG2194

[References]
Klein G et al. Molecular and structural basis of inner core lipopolysaccharide alterations in Escherichia coli: incorporation of glucuronic acid and phosphoethanolamine in the heptose region. J Biol Chem 288:8111-27 (2013) doi:10.1074/jbc.M112.445981
